PPP2R5E: innate immunity interactions
Curated in InnateDB. Organism: Homo sapiens.

- PPP2R5E interacts with ELAVL1 (physical association; PPP2R5E rna). anti bait coimmunoprecipitation, epithelial cell, cervical cancer cell line, PMID 19322201